Biosynthesis of stellatic acid in Aspergillus stellatus

Organism: Aspergillus stellatus (NCBI taxon 1549217)
Biosynthetic class: terpene
Locus: LC073704.1, positions 101-6568
Annotation: completeness unknown, quality questionable.

Compounds
stellatic acid: SMILES C=C(C)[C@H]1CC[C@]2(C)[C@@H]1CC[C@]1(C)C/C=C(\C(=O)O)CC/C=C(\C)CC[C@H]12; database ids npatlas:NPA032764

Genes, in cluster order
Stl-TS (BAT32889.1; 714 aa, - strand): stellatatriene synthase. predicted role: biosynthetic, additional
Stl-P450 (BAT32890.1; 522 aa, + strand): stellatic acid synthase. predicted role: biosynthetic, additional; domains p450

References: PMID 26351860